Complex: Glutamate-cysteine ligase complex
Organism: Homo sapiens
Complex Portal accession: CPX-2865
Also called: Gamma-glutamylcysteine ligase complex; Gamma-glutamylcysteine synthase complex

Catalyses the rate-limiting step in glutathione biosynthesis, the formation of L-gamma-glutamyl-L-cysteine (CHEBI:58173) from L-cysteine (CHEBI:35235) and L-glutamate.(CHEBI:29985).

Gene Ontology: glutamate-cysteine ligase activity (GO:0004357); glutamate binding (GO:0016595); ATP binding (GO:0005524); glutathione biosynthetic process (GO:0006750); glutamate-cysteine ligase complex (GO:0017109)

Components:
1. GCLC (Glutamate--cysteine ligase catalytic subunit, UniProt P48506)
2. GCLM (Glutamate--cysteine ligase regulatory subunit, UniProt P48507)

Disease: Gamma-glutamylcysteine synthetase deficiency is principally characterized by hemolytic anemia, (usually rather mild), however, the presence of neurological symptoms has also been reported. [MONDO:0009259]
EC: 6.3.2.2
Rhea reactions: RHEA:13285
Reactome: R-HSA-174377
hu.MAP: huMAP3_03468.1
Evidence: physical interaction evidence used in manual assertion (ECO:0000353); intact:EBI-28996567
References: PMID 9841880, PMID 9675072